Utilization of ribose

Organism: Bacillus subtilis 168
Source: SubtiWiki functional category

Genes and their functions:
- rbsA (BSU_35940): ribose uptake
   product: ribose ABC transporter (ATP-binding protein)
   EC: 3.6.3.17
   reaction: ATP + D-ribose + H2O => ADP + D-ribose + H+ + phosphate (according to UniProt)
   localization: attached to the cell membrane (via rbsC-rbsD) [PMID 10092453]
- rbsB (BSU_35960): ribose uptake
   product: ribose ABC transporter (binding protein)
   localization: extracellular (signal peptide), lipid modification as retention signal [PMID 18957862]; attached to the cell membrane (via rbsC-rbsD) [PMID 10092453]
- rbsC (BSU_35950): ribose uptake
   product: ribose ABC transporter (permease)
   localization: cell membrane [PMID 10092453]
- rbsD (BSU_35930): ribose uptake
   product: ribose ABC transporter (membrane protein)
   reaction: β-D-ribopyranose => β-D-ribofuranose (according to UniProt)
   localization: cell membrane [PMID 10092453]
- rbsK (BSU_35920): ribose utilization
   product: ribokinase
   EC: 2.7.1.15
   reaction: ATP + D-ribose => ADP + D-ribose 5-phosphate + H+ (according to UniProt)
   localization: cytoplasm (according to Swiss-Prot)
- rbsR (BSU_35910): regulation of ribose utilization
   product: transcriptional repressor (LacI family)

Parent categories: Metabolism > Carbon metabolism > Utilization of specific carbon sources
